Clec1a
Organism: Mus musculus
Protein name: C-type lectin domain family 1 member A

Ligands in cell-cell communication lists:
Trim21 (E3 ubiquitin-protein ligase TRIM21): listed by ConnectomeDB2025; inferred from the human pair; PMID 36399563